MNXR102529: Phosphatidylglycerol palmitate-delta3t-desaturase (18:1(11Z)/16:1(3E))

Reaction: Phosphatidylglycerol (1-(11Z)-octadecenoyl,2-hexadecanoyl, 18:1(11Z)/16:0) (MNXM146304) + an oxidized ferredoxin [iron-sulfur] cluster (MNXM178) + O2 (MNXM735438) + 4 NADPH (MNXM738702) = Phosphatidylglycerol (1-(11Z)-octadecenoyl,2-(3E)-hexadecenoyl, 18:1(11Z)/16:1(3E)) (MNXM147276) + a reduced ferredoxin [iron-sulfur] cluster (MNXM169) + 4 NADP(+) (MNXM5) + 2 H2O (WATER)
Not balanced or not checked.
Compounds:
- Phosphatidylglycerol (1-(11Z)-octadecenoyl,2-hexadecanoyl, 18:1(11Z)/16:0) (MNXM146304; biggM:pg18111Z160)
- an oxidized ferredoxin [iron-sulfur] cluster (MNXM178; metacycM:Oxidized-ferredoxins), Fe2S2*8, charge 2, SMILES [*][*][Fe+3]1([*][*])[S-2][Fe+3]([*][*])([*][*])[S-2]1
- O2 (MNXM735438; chebi:15379), O2, charge 0, SMILES O=O
- NADPH (MNXM738702; chebi:57783), C21H26N7O17P3, charge -4, SMILES NC(=O)C1=CN([C@@H]2O[C@H](COP(=O)([O-])OP(=O)([O-])OC[C@H]3O[C@@H](N4C=NC5=C4N=CN=C5N)[C@H](OP(=O)([O-])[O-])[C@@H]3O)[C@@H](O)[C@H]2O)C=CC1
- Phosphatidylglycerol (1-(11Z)-octadecenoyl,2-(3E)-hexadecenoyl, 18:1(11Z)/16:1(3E)) (MNXM147276; biggM:pg18111Z1613E)
- a reduced ferredoxin [iron-sulfur] cluster (MNXM169; metacycM:Reduced-ferredoxins), Fe2S2*8, charge 1, SMILES [*][*][Fe+2]1([*][*])[S-2][Fe+3]([*][*])([*][*])[S-2]1
- NADP(+) (MNXM5; chebi:58349), C21H25N7O17P3, charge -3, SMILES NC(=O)C1=CC=C[N+]([C@@H]2O[C@H](COP(=O)([O-])OP(=O)([O-])OC[C@H]3O[C@@H](N4C=NC5=C4N=CN=C5N)[C@H](OP(=O)([O-])[O-])[C@@H]3O)[C@@H](O)[C@H]2O)=C1
- H2O (WATER; mnx:WATER), H2O, charge 0, SMILES [H]O[H]

The same reaction in each source database:
- BiGG PGD3TDS18111Z1613E (Phosphatidylglycerol palmitate-delta3t-desaturase (18:1(11Z)/16:1(3E))): Reduced ferredoxin + 2 H2O H2O + 4 Nicotinamide adenine dinucleotide phosphate + Phosphatidylglycerol (1-(11Z)-octadecenoyl,2-(3E)-hexadecenoyl, 18:1(11Z)/16:1(3E)) = Oxidized ferredoxin + 4 Nicotinamide adenine dinucleotide phosphate - reduced + O2 O2 + Phosphatidylglycerol (1-(11Z)-octadecenoyl,2-hexadecanoyl, 18:1(11Z)/16:0)
- ModelSEED rxn35169 (phosphatidylglycerol palmitate-delta3t-desaturase (18:1(11Z)/16:1(3E)); R_PGD3TDS18111Z1613E): 4 NADPH + O2 + Oxidizedferredoxin + Phosphatidylglycerol (1-(11Z)-octadecenoyl,2-hexadecanoyl, 18:1(11Z)/16:0) = 2 H2O + 4 NADP + Reducedferredoxin + Phosphatidylglycerol (1-(11Z)-octadecenoyl,2-(3E)-hexadecenoyl, 18:1(11Z)/16:1(3E))
